MOCO_RNA_motif regulon
Shewanella putrefaciens CN-32, RegPrecise 3

Biological process: Molybdopterin biosynthesis; Molybdenum homeostasis
Effector: Molybdenum
Regulator family: RF01055
Regulog: MOCO_RNA_motif - Shewanellaceae
Regulator type: RNA regulatory element
Size: 7 genes in 1 operons
Method: comparative genomics reconstruction; positions are relative to the first gene's start codon

Regulated operons:
- moaA-moaC-moaD-moaE-modA-modB-modC. Element: CAGCGACGGTTCTCC... at -87 (score 89). Genes: moaA (Sputcn32_0389): Molybdenum cofactor biosynthesis protein MoaA; moaC (Sputcn32_0390): Molybdenum cofactor biosynthesis protein MoaC; moaD (Sputcn32_0391): Molybdenum cofactor biosynthesis protein MoaD; moaE (Sputcn32_0392): Molybdenum cofactor biosynthesis protein MoaE; modA (Sputcn32_0393): Molybdenum ABC transporter, periplasmic molybdenum-binding protein ModA (TC 3.A.1.8.1); modB (Sputcn32_0394): Molybdenum ABC transporter, permease protein (TC 3.A.1.8.1); modC (Sputcn32_0395): Molybdenum ABC transporter, ATP-binding protein (TC 3.A.1.8.1).
